# Pramipexole
KEGG drug group DG00863

Class:
* Neuropsychiatric agent
* DG01472  Dopamine agonist
* DG01967  Antiparkinson agent

Members:
* D05575  Pramipexole (USAN/INN)
* D00559  Pramipexole dihydrochloride (USP); Pramipexole hydrochloride hydrate (JAN)  <JP/US>

Comment:
* ATC code: N04BC05
